p-Coumaryl alcohol (cpd01722) in ModelSEED biochemistry

formula C9H10O2, charge 0, mass 150.0; SMILES OC/C=C/c1ccc(O)cc1; InChIKey PTNLHDGQWUGONS-OWOJBTEDSA-N

Synonyms: (E)-4-coumaroyl alcohol; 4-Coumaryl alcohol; 4-Hydroxycinnamyl alcohol; 4-[(1E)-3-hydroxyprop-1-en-1-yl]phenol; 4-coumaryl alcohol

KEGG C02646; MetaCyc COUMARYL-ALCOHOL; ChEBI 64555

Formed in:
- NADPH + H+ + p-Coumaraldehyde <=> NADP + p-Coumaryl alcohol (rxn02814, EC 1.1.1.195)
- H2O + coumaryl acetate => Acetate + H+ + p-Coumaryl alcohol (rxn23269)
Consumed in:
- UDP-glucose + p-Coumaryl alcohol => UDP + H+ + p-Coumaryl alcohol 4-O-glucoside (rxn02815, EC 2.4.1.111)
- D-Glucose + p-Coumaryl alcohol => H2O + p-Coumaryl alcohol 4-O-glucoside (rxn02816, EC 3.2.1.126)
- p-Coumaryl alcohol => Caffeyl alcohol (rxn04434)
- p-Coumaryl alcohol <=> p-Hydroxyphenyl lignin (rxn06552, EC 1.11.1.21, 1.11.1.7)
- beta-D-Glucose + p-Coumaryl alcohol => H2O + p-Coumaryl alcohol 4-O-glucoside (rxn15440, EC 3.2.1.126)
- p-Coumaryl alcohol + alpha-D-Glucose => H2O + p-Coumaryl alcohol 4-O-glucoside (rxn15441, EC 3.2.1.126)
- NADPH + H+ + p-Coumaryl alcohol => H2O + NADP + anol (rxn28485)
- p-Coumaryl alcohol <=> 4-Coumaryl alcohol_biomass (rxn31133)
- p-Coumaryl alcohol <=> Lignin (rxn31249, EC 1.11.1.7)
- 1.851 Coniferol + 1.587 Sinapyl alcohol + 2.221 p-Coumaryl alcohol <=> Lignin (rxn31595)
- p-Coumaryl alcohol <=> C02646_biomass (rxn31626)
- Acetyl-CoA + p-Coumaryl alcohol <=> CoA + coumaryl acetate (rxn40104)
- 4-Coumaroyl-CoA + p-Coumaryl alcohol <=> CoA + 4-coumaryl-4-coumarate (rxn47844)